STK11 (serine/threonine kinase 11)
Homo sapiens, iPTMnet

Substrates (phosphorylation sites) (21):
- BRSK1 (BR serine/threonine kinase 1): T189 (SIGNOR); PMID 14976552
- BRSK2 (BR serine/threonine kinase 2): T174 (SIGNOR); PMID 14976552
- ETV4 (ETS variant transcription factor 4): S396 (neXtProt); PMID 16912160
- GSK3B (glycogen synthase kinase 3 beta): S9 (neXtProt); PMID 20592207
- MARK1 (microtubule affinity regulating kinase 1): S219 (HPRD); T215 (HPRD); T215 (SIGNOR); PMID 14976552, 18691976, 14517247
- MARK2 (microtubule affinity regulating kinase 2): T208 (neXtProt); T208 (SIGNOR); PMID 17573348, 14976552
- MARK3 (microtubule affinity regulating kinase 3): S215 (SIGNOR); T211 (SIGNOR); PMID 12879020
- MARK4 (microtubule affinity regulating kinase 4): T214 (SIGNOR); PMID 14976552
- MELK (maternal embryonic leucine zipper kinase): T167 (SIGNOR); PMID 16216881
- NUAK1 (NUAK family kinase 1): T211 (SIGNOR); PMID 14976552
- NUAK2 (NUAK family kinase 2): T208 (SIGNOR); PMID 14976552
- PAK1 (p21 (RAC1) activated kinase 1): T109 (SIGNOR); PMID 20400510
- PRKAA2 (protein kinase AMP-activated catalytic subunit alpha 2): T172 (neXtProt); T485 (neXtProt); T172 (RLIMS-P); T172 (SIGNOR); PMID 12764152, 18693249, 26489410, 14614828, 14976552
- PTEN (phosphatase and tensin homolog): S385 (HPRD); S380 (neXtProt); T382 (neXtProt); T383 (neXtProt); S380 (SIGNOR); S385 (SIGNOR); T382 (SIGNOR); T383 (SIGNOR); PMID 15987703, 18321849, 21779440
- SIK1 (salt inducible kinase 1): T182 (SIGNOR); PMID 14976552, 18946175
- SIK2 (salt inducible kinase 2): T175 (SIGNOR); PMID 14976552
- SIK3 (SIK family kinase 3): T221 (SIGNOR); PMID 14976552
- SNRK (SNF related kinase): T173 (HPRD); T173 (SIGNOR); PMID 15733851
- STK11 (serine/threonine kinase 11): T189 (HPRD); T185 (SIGNOR); T189 (SIGNOR); T336 (SIGNOR); T363 (SIGNOR); T402 (SIGNOR); S428 (UniProt); T189 (UniProt); T336 (UniProt); T363 (UniProt); PMID 11668633, 12805220, 11430832, 18854309
- STRADA (STE20 related adaptor alpha): T329 (HPRD); T419 (HPRD); T292 (HPRD); T382 (HPRD); T271 (HPRD); T361 (HPRD); T329 (SIGNOR); T419 (SIGNOR); PMID 12805220
- TP53 (tumor protein p53): S15 (neXtProt); S392 (neXtProt); S15 (SIGNOR); S392 (SIGNOR); PMID 11430832, 17108107
